MNXR205179: reaction in the MetaNetX namespace

Reaction: N-acetyl-D-galactosamine + globoside = N-Acetyl-D-galactosaminyl-N-Acetyl-D-galactosaminyl-1,3-D-galactosyl-1,4-D-galactosyl-1,4-D-glucosylceramide + H2O
Not balanced or not checked.
Compounds:
- N-acetyl-D-galactosamine (MNXM1105933; chebi:28037), C8H15NO6, charge 0, SMILES CC(=O)N[C@H]1C(O)O[C@H](CO)[C@H](O)[C@@H]1O
- globoside (MNXM1560614; vmhM:gbside_hs), C56H102N2O23, charge 0, SMILES CCCCCCCCCCCCC/C=C\[C@@H](O)[C@H](CO[C@@H]1O[C@H](CO)[C@@H](O[C@@H]2O[C@H](CO)[C@H](O[C@H]3O[C@H](CO)[C@H](O)[C@H](O[C@@H]4O[C@H](CO)[C@H](O)[C@H](O)[C@H]4N=C(C)O)[C@H]3O)[C@H](O)[C@H]2O)[C@H](O)C1O)N=C(O)CCCCCCCCCCC
- N-Acetyl-D-galactosaminyl-N-Acetyl-D-galactosaminyl-1,3-D-galactosyl-1,4-D-galactosyl-1,4-D-glucosylceramide (MNXM1563783; vmhM:M02197), C53H92N3O28*, charge 0, SMILES [*]C(=O)N[C@@H](CO[C@@H]1O[C@H](CO)[C@@H](O[C@@H]2O[C@H](CO)[C@H](O[C@H]3O[C@H](CO)[C@H](O)[C@H](O[C@@H]4O[C@H](CO)[C@H](O)[C@H](O[C@H]5O[C@H](CO)[C@H](O)[C@H](O)[C@H]5NC(C)=O)[C@H]4NC(C)=O)[C@H]3O)[C@H](O)[C@H]2O)[C@H](O)[C@H]1O)[C@H](O)/C=C/CCCCCCCCCCCCC
- H2O (WATER; mnx:WATER), H2O, charge 0, SMILES [H]O[H]

The same reaction in each source database:
- VMH HMR_0811: Water + N-Acetyl-D-galactosaminyl-N-Acetyl-D-galactosaminyl-1,3-D-galactosyl-1,4-D-galactosyl-1,4-D-glucosylceramide => N-acetyl-D-galactosamine + globoside
